Pathway figure: Cell-proliferative signaling pathways in lung tumors
Paper: Lung cancers with acquired resistance to EGFR inhibitors occasionally harbor BRAF gene mutations but lack mutations in KRAS, NRAS, or MEK1. Kadoaki Ohashi, et al. Proc Natl Acad Sci U S A. 2012 Jul 31;109(31):E2127-E2133. PMC3411967, Fig. P1
Text mining of the figure suggests these Homo sapiens genes: EGFR, NRAS, EGF

Caption: Cell-proliferative signaling pathways in lung tumors. EGFRs signal through the PI3K/AKT and RAS/MEK/ERK cascades. (i) WT EGFRs are activated in a ligand-dependent manner. (ii) Mutant EGFRs are constitutively activated. EGFR TKIs block kinase activity from mutant EGFRs and inhibit downstream signaling. (A and D) Acquisition of NRAS or BRAF mutations (mts) leads to constitutive activation of the RAS/MEK/ERK pathway. (B and E) EGFR-TKIs inhibit EGFR, but mutant NRAS or BRAF maintain downstream ERK activation. (C) The combination of EGFR and MEK inhibitors can overcome resistance caused by the acquisition of NRAS mutations in EGFR-mutant cells. (F) The combination of EGFR and BRAF inhibitors or EGFR and MEK inhibitors can overcome resistance caused by the acquisition of BRAF mutations in EGFR-mutant cells.
